Text mining of the figure suggests these Homo sapiens genes: PTEN, CD24, CD44, CIC, IGF1R

Caption: Mutations at PIK3CA can alter hormonal dependency. Silencing PI3K with PI3K inhibitors can restore hormonal dependency. Silencing PTEN can also result in hormonal-independenc, 4HT and fulvestrant resistance. Silencing PTEN can in some cases also lead in some cases to IL-6 production and an IL-6 inflammatory feed back loop which results in EMT and CIC formation. Silencing of IL-6 with monoclonal antibodies (MoAb) can prevent this loop and result in the death of the breast CICs.
Paper: Deregulation of the EGFR/PI3K/PTEN/Akt/mTORC1 pathway in breast cancer: possibilities for therapeutic intervention. Nicole M. Davis, et al. Oncotarget. 2014 Jul;5(13):4603-4650. PMC4148087, F3
Pathway figure: Deregulation of the EGFR/PI3K/PTEN/Akt/mTORC1 pathway in breast cancer: possibilities for therapeutic intervention
